farnesol dehydrogenase
Rhea reaction RHEA:14697

Enzyme classification: EC 1.1.1.216, farnesol dehydrogenase
Equation: (2E,6E)-farnesol + NADP(+) = (2E,6E)-farnesal + NADPH + H(+)
Left side:
- (2E,6E)-farnesol [(2-trans,6-trans)-farnesol]: CHEBI:16619; formula C15H26O, charge 0; SMILES CC(C)=CCC/C(C)=C/CC/C(C)=C/CO
- NADP(+) [NADP(3−)]: CHEBI:58349; formula C21H25N7O17P3, charge -3; SMILES NC(=O)c1ccc[n+]([C@@H]2O[C@H](COP(=O)([O-])OP(=O)([O-])OC[C@H]3O[C@@H](n4cnc5c(N)ncnc54)[C@H](OP(=O)([O-])[O-])[C@@H]3O)[C@@H](O)[C@H]2O)c1
Right side:
- (2E,6E)-farnesal [(2-trans,6-trans)-farnesal]: CHEBI:15894; formula C15H24O, charge 0; SMILES CC(C)=CCC/C(C)=C/CC/C(C)=C/C=O
- NADPH [NADPH(4−)]: CHEBI:57783; formula C21H26N7O17P3, charge -4; SMILES NC(=O)C1=CN([C@@H]2O[C@H](COP(=O)([O-])OP(=O)([O-])OC[C@H]3O[C@@H](n4cnc5c(N)ncnc54)[C@H](OP(=O)([O-])[O-])[C@@H]3O)[C@@H](O)[C@H]2O)C=CC1
- H(+) [hydron]: CHEBI:15378; formula H, charge 1; SMILES [H+]
Reaction SMILES (left to right): CC(C)=CCC/C(C)=C/CC/C(C)=C/CO.NC(=O)C1=CC=C[N+]([C@@H]2O[C@H](COP(=O)([O-])OP(=O)([O-])OC[C@H]3O[C@@H](N4C=NC5=C4N=CN=C5N)[C@H](OP(=O)([O-])[O-])[C@@H]3O)[C@@H](O)[C@H]2O)=C1>>[H]C(=O)/C=C(\C)CC/C=C(\C)CCC=C(C)C.NC(=O)C1=CN([C@@H]2O[C@H](COP(=O)([O-])OP(=O)([O-])OC[C@H]3O[C@@H](N4C=NC5=C4N=CN=C5N)[C@H](OP(=O)([O-])[O-])[C@@H]3O)[C@@H](O)[C@H]2O)C=CC1.[H+]
Status: approved, chemically balanced.
Gene Ontology function: GO:0047886 farnesol dehydrogenase activity
Cross-references: MetaCyc FARNESOL-DEHYDROGENASE-RXN; KEGG R03264
Comment: Published in: "Characterization and activity change of farnesol dehydrogenase in black rot fungus-infected sweet-potato." Inoue, H., Tsuji, H. and Uritani, I. Agric. Biol. Chem. 48:733-738 (1984).
Specific form of: a primary alcohol + NADP(+) = an aldehyde + NADPH + H(+) (RHEA:15937)

Enzymes curated in Swiss-Prot (3 proteins, 3 organisms):
- Aedes aegypti (Yellowfever mosquito) (Culex aegypti): SDR-1, Farnesol dehydrogenase (D2WKD9; experimental; PMID:19940247)
- Homo sapiens (Human): AKR1B15, Aldo-keto reductase family 1 member B15 (C9JRZ8; experimental; PMID:26222439)
- Rattus norvegicus (Rat): Akr1c15, Aldo-keto reductase family 1 member C15 (D3ZF77; experimental; PMID:17574202, PMID:21187079)

Literature: PMID:19940247
